DSPP (dentin sialophosphoprotein)
Signalling relations curated in SPIKE. Organism: Homo sapiens.

- Interacts with: PCBP1 (IP) [PMID 16713569]